greb1l (ZFIN:ZDB-GENE-030131-4022)
Organism: Danio rerio
Type: Gene Ontology causal activity model

Annotated activities:
- greb1l acts causally upstream of or within pronephros development [mutant phenotype: PMID 28739660]